Caption: Proposed models of subcellular routes for crocin compartmentation in stigmas of C. sativus. (a) Crocins are synthesized in the plastid, and then accumulated in plastid-localized small vesicle-like structures, which gradually fuse together to form crocinoplasts that could be directly transferred from the polarized end of the plastid to the vacuole. This is modified from Gomez-Gomez et al. 2017 . (b) CsCCD2 cleaves zeaxanthin in the plastid to produce crocetin dialdehyde, which is further converted to crocetin by CsALDH3I1 in the endoplasmic reticulum (ER). CsUGT74AD1 catalyzes the formation of crocins in the cytoplasm, and then crocins are transported into the vacuole through CsABCC4a. This is modified from Demurtas et al. 2018 .
Paper: Prospects and progress on crocin biosynthetic pathway and metabolic engineering. Taoli Liu, et al. Comput Struct Biotechnol J. 2020;18:3278-3286. PMC7653203, F2
Pathway figure: Proposed models of subcellular routes for crocin compartmentation in stigmas of C
